Pathway figure: FAM107A Inactivation Associated with Promoter Methylation Affects Prostate Cancer Progression through the FAK/PI3K/AKT Pathway
Paper: FAM107A Inactivation Associated with Promoter Methylation Affects Prostate Cancer Progression through the FAK/PI3K/AKT Pathway. Shuai Ke, et al. Cancers (Basel). 2022 Aug;14(16):3915. PMC9405870, F10
Automatic matches of the figure's words to Homo sapiens gene names (unchecked): FAM107A, PTK2, PIK3CA, PIK3CB, PIK3CD, PIK3CG, PIK3R3, PIK3R4, PIK3R5, PIK3R6, PIK3R1, PIK3R2, FLVCR1, AKT1, AKT2, AKT3

Caption: Inactivation of FAM107A associated with promoter methylation promotes prostate cancer progression through the FAK/PI3K/AKT pathway.
